EDEMP cycle of P
Pseudomonas putida KT2440 Strain Metabolizes Glucose through a Cycle Formed by Enzymes of the Entner-Doudoroff, Embden-Meyerhof-Parnas, and Pentose Phosphate Pathways. Pablo I. Nikel, et al. J Biol Chem. 2015 Oct 23;290(43):25920-25932. PMC4646247, F7

EDEMP cycle of P. putida KT2440. The architecture of central carbon metabolism is shown along the key elements belonging to the Entner-Doudoroff pathway (in green), the Embden-Meyerhof-Parnas pathway (in purple, operating in the gluconeogenic direction), and the pentose phosphate pathway (in red). Reactions downward to pyruvate are indicated with a wide shaded arrow. G6P, Glc-6-P; F6P, Fru-6-P.

Text mining of the figure suggests these Homo sapiens genes: FBP1, EDA, UBR5, SDHD
